# Microtubules
Organism: Homo sapiens
Source: HPA subcellular, location

Members (336):
- AAMP, ACP4, ACSF2, ACTR1A, ACTR1B, ADAMTS20, ADRB2, AGBL5, AIDA, AKNAD1, AKT1, ALMS1, ANAPC7, ANKRD24, ANKRD54, ANKRD65, ANO3, AOX1, ARC, ARHGAP35, ARHGEF28, ARL13B, ARL15, ARL6, ASRGL1, ATG4A, BBLN, BRINP1, BUD31, C10orf67, C2CD4C, CA11, CAPSL, CCDC117, CCDC14, CCDC40, CCDC57, CDC42, CDC42EP2, CDC42EP4, CDH26, CDK16, CENPE, CEP120, CEP131, CEP76, CFAP298, CFAP52, CFAP54, CFAP99
- CHFR, CHMP4C, CHMP5, CISH, CKAP2, CKAP2L, CLNS1A, CNFN, CRACDL, CREG1, CRY1, CRYBB3, CRYBG1, CXCR2, DAPL1, DCDC2, DCTN1, DCXR, DECR2, DENND5B, DEPDC4, DET1, DIAPH3, DNAAF5, DNAH2, DNAJA1, DNALI1, DPY19L3, DPYSL2, DST, DTNBP1, DYNC1I2, DYNLT2B, DZIP1L, EML4, ENSA, ENTPD1, ERI1, ERP29, ESRRA, EURL, EVC2, EXOC1, F11R, FAM149B1, FAM83D, FAM91A1, FBXL20, FBXO30, FEZ1
- FGFR1, FKBP6, FLT4, FRYL, FSIP2, FUT9, GABRG3, GAN, GIGYF1, GIT2, GLIPR2, GPRIN2, GSTM1, GSTM2, GSTM3, GSTM4, GSTM5, GTF2F2, GUCA1B, GYS1, HAS3, HAUS3, HIGD1B, HMMR, HOXC8, HPF1, HS3ST3A1, HSD3B1, HSD3B2, HYPK, IDO1, IFT20, IFT22, IFT43, IFT52, IFT88, IGBP1, IGBP1C, IMPG1, IQCB1, IRAK4, IRX5, JPT1, KANK4, KATNB1, KCNE4, KIAA1671, KIF18A, KIF1B, KIF26B
- KIF2B, KIFAP3, KLHL22, KLHL4, KLHL5, KLHL6, KMT5B, LANCL1, LARP6, LDLRAP1, LRRC25, LRRC34, LRRC51, MAP2K5, MAP4, MAP7, MAPK1, MAPK3, MAPK6, MATK, MEGF6, MIB1, MRRF, MTR, MTUS1, MTUS2, MYL10, MYL2, NAE1, NALCN, NAP1L1, NAV1, NBPF1, NBPF10, NBPF12, NBPF14, NBPF15, NBPF19, NBPF26, NBPF8, NBPF9, NDRG1, NEK3, NEK8, NINL, NISCH, NUAK1, NUCB1, NUDCD2, NUDT14
- NYAP2, OCRL, ODF2, OFD1, OTUD7B, OVGP1, PAM16, PCIF1, PCM1, PDCL2, PDE11A, PGAP2, PIK3CA, PIK3CD, PIK3R4, PINLYP, PJA2, PLA2G6, PLCD1, PMM2, PPDPF, PPP1R3E, PQBP1, PRC1, PRKACA, PRKACB, PRKACG, PRKCI, PRMT9, PRR23A, PRR23B, PRR23C, PSMD10, PSMD12, PTPN7, RABIF, RAPGEFL1, RASEF, RBM39, RCAN2, RELL1, RHBDD3, RHOU, RNF141, RNF215, RPGRIP1, RPUSD2, RSPH10B, RSPH10B2, S100B
- SCLT1, SEPTIN10, SEPTIN12, SEPTIN2, SEPTIN9, SGTB, SH2D3A, SH3GL2, SHCBP1, SHMT2, SKA1, SLC16A4, SLC26A1, SLC29A4, SLC38A3, SLC38A6, SLN, SNX10, SPACA7, SPESP1, SPRY2, SPTAN1, SPTLC3, SRA1, SRRM3, SUGCT, SYNJ2, TAGLN, TBCA, TCTN2, TCTN3, TIMM17B, TIPARP, TMEM116, TMEM138, TMEM200C, TMEM237, TMEM9, TMT1B, TNKS2, TNNT2, TOGARAM1, TOM1L2, TOMT, TRAPPC8, TRMT112, TSPAN12, TSPAN33, TTBK2, TTC28
- TTLL6, TTLL9, TUBA1A, TUBA1B, TUBA1C, TUBA3C, TUBA3D, TUBA3E, TUBA4A, TUBA8, TUBB, TUBB1, TUBB2A, TUBB2B, TUBB3, TUBB4A, TUBB4B, TUBB6, TUBB8, TUBB8B, USP44, VPS45, WBP1L, WDR11, WNT5A, WWC2, ZBTB49, ZC4H2, ZNF165, ZNF347, ZNF397, ZNF415, ZNF44, ZNF550, ZNF654, ZNF835